Equation: a 1-acyl-sn-glycero-3-phosphocholine + H2O = a 1-acyl-sn-glycero-3-phosphate + choline + H(+)
Left side:
- a 1-acyl-sn-glycero-3-phosphocholine [1-O-acyl-sn-glycero-3-phosphocholine]: CHEBI:58168; formula C9H19NO7PR, charge 0; SMILES [1*]C(=O)OC[C@@H](O)COP(=O)([O-])OCC[N+](C)(C)C
- H2O [water]: CHEBI:15377; formula H2O, charge 0; SMILES O
Right side:
- a 1-acyl-sn-glycero-3-phosphate [1-acyl-sn-glycerol 3-phosphate(2−)]: CHEBI:57970; formula C4H6O7PR, charge -2; SMILES *C(=O)OC[C@@H](O)COP(=O)([O-])[O-]
- choline: CHEBI:15354; formula C5H14NO, charge 1; SMILES C[N+](C)(C)CCO
- H(+) [hydron]: CHEBI:15378; formula H, charge 1; SMILES [H+]
Reaction SMILES (left to right): [1*]C(=O)OC[C@@H](O)COP(=O)([O-])OCC[N+](C)(C)C.[H]O[H]>>*C(=O)OC[C@@H](O)COP(=O)([O-])[O-].C[N+](C)(C)CCO.[H+]
Status: approved, chemically balanced.
General form of 8 reaction(s):
- 1-(9Z-octadecenoyl)-sn-glycero-3-phosphocholine + H2O = 1-(9Z-octadecenoyl)-sn-glycero-3-phosphate + choline + H(+) (RHEA:38915)
- 1-hexadecanoyl-sn-glycero-3-phosphocholine + H2O = 1-hexadecanoyl-sn-glycero-3-phosphate + choline + H(+) (RHEA:38975)
- 1-octadecanoyl-sn-glycero-3-phosphocholine + H2O = 1-octadecanoyl-sn-glycero-3-phosphate + choline + H(+) (RHEA:38979)
- 1-tetradecanoyl-sn-glycero-3-phosphocholine + H2O = 1-tetradecanoyl-sn-glycerol 3-phosphate + choline + H(+) (RHEA:38983)
- 1-dodecanoyl-sn-glycero-3-phosphocholine + H2O = 1-dodecanoyl-sn-glycerol 3-phosphate + choline + H(+) (RHEA:38991)
- 1-decanoyl-sn-glycero-3-phosphocholine + H2O = 1-decanoyl-sn-glycero-3-phosphate + choline + H(+) (RHEA:41131)
- 1-(9Z,12Z)-octadecadienoyl-sn-glycero-3-phosphocholine + H2O = 1-(9Z,12Z)-octadecadienoyl-sn-glycero-3-phosphate + choline + H(+) (RHEA:41135)
- 1-hexanoyl-sn-glycero-3-phosphocholine + H2O = 1-hexanoyl-sn-glycero-3-phosphate + choline + H(+) (RHEA:41400)

Enzymes curated in Swiss-Prot (4 proteins, 4 organisms):
- Homo sapiens (Human): ENPP2 (Q13822; physiological direction left-to-right; experimental; PMID:12176993, PMID:21240271)
- Bos taurus (Bovine): ENPP2 (A1A4K5; physiological direction left-to-right; by similarity)
- Mus musculus (Mouse): Enpp2 (Q9R1E6; physiological direction left-to-right; by similarity)
- Rattus norvegicus (Rat): Enpp2 (Q64610; physiological direction left-to-right; by similarity)

Literature: PMID:14500380, PMID:12354767, PMID:21240271

Enzyme classification: EC 3.1.4.4, phospholipase D
Rhea entry RHEA:38995.
